ATP-dependent RNA helicase hrpB (hrpB, b0148, UniProt P37024)

Organism: Escherichia coli K-12 MG1655
EC: 3.6.4.13
Location: Cytoplasmic
General function: Replication, recombination and repair
Specific function: ATP + H(2)O = ADP + phosphate

Metabolites
Adenosine triphosphate; ADP; Inorganic phosphate; Water

Gene Ontology
Function: adenyl nucleotide binding; adenyl ribonucleotide binding; ATP binding; ATP-dependent helicase activity; ATPase activity; ATPase activity, coupled; binding; catalytic activity; helicase activity; hydrolase activity; hydrolase activity, acting on acid anhydrides; hydrolase activity, acting on acid anhydrides, in phosphorus-containing anhydrides; nucleic acid binding; nucleoside binding; nucleoside-triphosphatase activity; purine nucleoside binding; pyrophosphatase activity

References
PMID 9278503, PMID 8202364, PMID 16738553, PMID 7899078